Reaction: NADH (MNXM10) + (13S)-hydroperoxy-(9Z,11E)-octadecadienoate (MNXM1104179) + H(+) (MNXM1) = (13S)-hydroxy-(9Z,11E)-octadecadienoate (MNXM730620) + NAD(+) (MNXM8) + H2O (WATER)
Mass and charge balanced.
Compounds:
- NADH (MNXM10; chebi:57945), C21H27N7O14P2, charge -2, SMILES NC(=O)C1=CN([C@@H]2O[C@H](COP(=O)([O-])OP(=O)([O-])OC[C@H]3O[C@@H](N4C=NC5=C4N=CN=C5N)[C@H](O)[C@@H]3O)[C@@H](O)[C@H]2O)C=CC1
- (13S)-hydroperoxy-(9Z,11E)-octadecadienoate (MNXM1104179; chebi:57466), C18H31O4, charge -1, SMILES CCCCC[C@@H](/C=C/C=C\CCCCCCCC(=O)[O-])OO
- H(+) (MNXM1; mnx:PROTON), H, charge 1, SMILES [H+]
- (13S)-hydroxy-(9Z,11E)-octadecadienoate (MNXM730620; chebi:90850), C18H31O3, charge -1, SMILES CCCCC[C@H](O)/C=C/C=C\CCCCCCCC(=O)[O-]
- NAD(+) (MNXM8; chebi:57540), C21H26N7O14P2, charge -1, SMILES NC(=O)C1=CC=C[N+]([C@@H]2O[C@H](COP(=O)([O-])OP(=O)([O-])OC[C@H]3O[C@@H](N4C=NC5=C4N=CN=C5N)[C@H](O)[C@@H]3O)[C@@H](O)[C@H]2O)=C1
- H2O (WATER; mnx:WATER), H2O, charge 0, SMILES [H]O[H]

The same reaction in each source database:
- SABIO-RK: NADH + H+ + (9Z,11E)-(13S)-13-Hydroperoxyoctadeca-9,11-dienoate = NAD+ + H2O + 13(S)-HODE

Names: nitric oxide dioxygenase
EC numbers: 1.14.12.17 (nitric oxide dioxygenase)
Source identifiers: SABIO-RK 12165
MetaNetX MNXR144369
